# Small-conductance mechanosensitive channel (mscS, b2924, UniProt P0C0S1)

Organism: Escherichia coli K-12 MG1655
General function: ion transmembrane transport
Specific function: Mechanosensitive channel that participates in the regulation of osmotic pressure changes within the cell, opening in response to stretch forces in the membrane lipid bilayer, without the need for other proteins. Forms an ion channel of 1.0 nanosiemens conductance with a slight preference for anions. The channel is sensitive to voltage; as the membrane is depolarized, less tension is required to open the channel and vice versa. The channel is characterized by short bursts of activity that last for a few seconds.The channel pore is formed by TM3 and the loop between TM2 and TM3. After a sharp turn at Gly-113, an alpha-helix (residues 114-127) is oriented nearly parallel to the plane of the putative lipid bilayer. On the intracellular side of the channel, the permeation pathway of MscS does not connect directly to the cytoplasm but instead opens to a large chamber that is connected to the cytoplasm. This chamber resembles a molecular filter that could serve to prescreen large molecules before they are allowed passage to the transmembrane pore. The TM1 and TM2 helices appear to be likely candidates for mediating the tension and voltage sensitivities of MscS. Gating requires large rearrangements of at least the C-terminus.

## Gene Ontology
Function: cellular water homeostasis; integral component of membrane; ion transmembrane transport; mechanically-gated ion channel activity; plasma membrane